CPNE5 (Homo sapiens): relations recorded in Comparative Toxicogenomics Database
Pathway Commons computed the links between genes from records about chemicals. Many just mean that two genes share a chemical or a treatment in the cited papers.

CPNE5 has its expression controlled by IFNA1 [PMID 20370541]; IFNA13 [PMID 20370541].
CPNE5 is affected by Aflatoxin B2 alpha [PMID 30157460]; CGP 52608 [PMID 28238834]; Resveratrol [PMID 23557933]; benzo[a]pyrene [PMID 27901495, 30157460]; benzo[e]pyrene [PMID 30157460]; doxorubicin [PMID 29803840, 36227756]; hydroquinone O-beta-D-glucopyranoside [PMID 17103032]; kojic acid [PMID 16595896]; lead(0) [PMID 28903495]; methapyrilene [PMID 30157460]; paracetamol [PMID 26690555]; silicon dioxide [PMID 25895662]; sunitinib [PMID 31533062]; valproic acid [PMID 29154799, 37505509]; zidovudine [PMID 20370541].
CPNE5 is in a complex with RORA.